Pathway figure: Model of Egr-1/GGPPS/Erk1/2 pathway regulating insulin resistance in hyperinsulinism
Paper: An Early Response Transcription Factor, Egr-1, Enhances Insulin Resistance in Type 2 Diabetes with Chronic Hyperinsulinism. Ning Shen, et al. J Biol Chem. 2011 Apr 22;286(16):14508-14515. PMC3077649, F7
Candidate Homo sapiens genes, from OCR of the figure and alias matching: GRB2, SHE, SOS1, EGR1

Caption: The model of Egr-1/GGPPS/Erk1/2 pathway regulating insulin resistance in hyperinsulinism. Egr-1 is greatly increased in hyperinsulinism and in insulin resistance through activation of the Erk1/2 MAPK pathway. The highly expressed Egr-1 can reactivate Erk1/2 by triggering GGPPS transcription and promoting Ras membrane association. Furthermore, the sustained activation of Erk1/2 can phosphorylate IRS-1 on Ser612 and inhibit its activity. Insulin resistance eventually results from impaired glucose uptake.
